EC 3.5.2.2: dihydropyrimidinase (BRENDA) (part 6 of 6)
Reaction: 5,6-dihydrouracil + H2O = 3-ureidopropanoate

Martinez-Rodriguez, S.; Martinez-Gomez, A.I.; Clemente-Jimenez, J.M.; Rodriguez-Vico, F.; Garcia-Ruiz, J.M.; Las Heras-Vazquez, F.J.; Gavira, J.A. Structure of dihydropyrimidinase from Sinorhizobium meliloti CECT4114: new features in an amidohydrolase family member (2010), J. Struct. Biol., 169, 200-208.
Organisms: Sinorhizobium meliloti
Protein: strain CECT4114
Substrates and products: D-5-benzylhydantoin + H2O -> N-carbamoyl-D-phenylalanine; D-5-butylhydantoin + H2O -> ?; D-5-ethylhydantoin + H2O -> ?; D-5-isobutylhydantoin + H2O -> ?; D-5-isopropylhydantoin + H2O -> ?; D-5-methyl-thio-ethylhydantoin + H2O -> ?; D-5-methylhydantoin + H2O -> N-carbamoyl-D-alanine; D-5-propylhydantoin + H2O -> ?; dihydrouracil + H2O -> ureidopropionate; DL-5-(p-hydroxyphenyl)hydantoin + H2O -> N-carbamoyl-p-hydroxyphenylglycine; DL-5-methyldihydrouracil + H2O -> ?; DL-6-isopropyldihydrouracil + H2O -> ?; DL-6-methyldihydrouracil + H2O -> ?; hydantoin + H2O -> N-carbamoyl glycine; enzyme presents both hydantoinase and dihydropyrimidinase activities, with higher affinity for the natural six-membered ring substrates. For the five-membered ring substrates, affinity is greater for those with aliphatic and apolar groups in the 5th carbon atom, with the highest rates of hydrolysis for D-5-methyl and D-5-ethyl hydantoin. Enzyme is enantioselective for the D-isomer of monosubstituted 5-hydantoins. Activity with substrate analogues such as allantoin, 5,5-dimethylhydantoin, 5-benzyl,5-methyl-hydantoin, succinimide, rodamine or tiazoledione is not detected under the conditions assayed
Metals and ions: Co2+ (2 mM, 331% of initial activity); Cu2+ (2 mM, 150% of initial activity); Mg2+ (2 mM, 121% of initial activity); Mn2+ (2 mM, 407% of initial activity); Ni2+ (2 mM, 346% of initial activity); Zn2+ (2 mM, 432% of initial activity)
Activators (+): 2-mercaptoethanol (10 mM, 108% of initial activity); dithiothreitol (10 mM, 111% of initial activity)
Inhibitors (-): EDTA (10 mM, 90% residual activity); Hg2+ (2 mM, 0% residual activity); not inhibitory: iodoacetamide
KM: 1 mM for DL-5-methyldihydrouracil (pH 8.0, 40°C); 3 mM for dihydrouracil (pH 8.0, 40°C); 5 mM for D-5-benzylhydantoin (pH 8.0, 40°C); 10 mM for D-5-isobutylhydantoin (pH 8.0, 40°C); 14 mM for D-5-butylhydantoin (pH 8.0, 40°C); 18 mM for D-5-ethylhydantoin (pH 8.0, 40°C); 20 mM for DL-5-(p-hydroxyphenyl)hydantoin (pH 8.0, 40°C); 26 mM for D-5-propylhydantoin (pH 8.0, 40°C); 44 mM for D-5-isopropylhydantoin (pH 8.0, 40°C); 66 mM for D-5-methyl-thio-ethylhydantoin (pH 8.0, 40°C); 72 mM for D-5-methylhydantoin (pH 8.0, 40°C); 81 mM for DL-6-isopropyldihydrouracil (pH 8.0, 40°C); 111 mM for DL-6-methyldihydrouracil (pH 8.0, 40°C); 125 mM for hydantoin (pH 8.0, 40°C)
kcat: 1 s-1 for DL-5-(p-hydroxyphenyl)hydantoin (pH 8.0, 40°C); 1 s-1 for DL-5-methyldihydrouracil (pH 8.0, 40°C); 1 s-1 for DL-6-isopropyldihydrouracil (pH 8.0, 40°C); 2 s-1 for dihydrouracil (pH 8.0, 40°C); 2 s-1 for D-5-isobutylhydantoin (pH 8.0, 40°C); 2 s-1 for D-5-benzylhydantoin (pH 8.0, 40°C); 3 s-1 for D-5-butylhydantoin (pH 8.0, 40°C); 5 s-1 for D-5-isopropylhydantoin (pH 8.0, 40°C); 6 s-1 for D-5-propylhydantoin (pH 8.0, 40°C); 8 s-1 for DL-6-methyldihydrouracil (pH 8.0, 40°C); 12 s-1 for hydantoin (pH 8.0, 40°C); 17 s-1 for D-5-ethylhydantoin (pH 8.0, 40°C); 18 s-1 for D-5-methyl-thio-ethylhydantoin (pH 8.0, 40°C); 197 s-1 for D-5-methylhydantoin (pH 8.0, 40°C)
kcat/KM: 0.012 mM-1 s-1 for DL-6-isopropyldihydrouracil (pH 8.0, 40°C); 0.05 mM-1 s-1 for DL-5-(p-hydroxyphenyl)hydantoin (pH 8.0, 40°C); 0.072 mM-1 s-1 for DL-6-methyldihydrouracil (pH 8.0, 40°C); 0.096 mM-1 s-1 for hydantoin (pH 8.0, 40°C); 0.114 mM-1 s-1 for D-5-isopropylhydantoin (pH 8.0, 40°C); 0.2 mM-1 s-1 for D-5-isobutylhydantoin (pH 8.0, 40°C); 0.214 mM-1 s-1 for D-5-butylhydantoin (pH 8.0, 40°C); 0.231 mM-1 s-1 for D-5-propylhydantoin (pH 8.0, 40°C); 0.273 mM-1 s-1 for D-5-methyl-thio-ethylhydantoin (pH 8.0, 40°C); 0.4 mM-1 s-1 for D-5-benzylhydantoin (pH 8.0, 40°C); 0.667 mM-1 s-1 for dihydrouracil (pH 8.0, 40°C); 0.944 mM-1 s-1 for D-5-ethylhydantoin (pH 8.0, 40°C); 1 mM-1 s-1 for DL-5-methyldihydrouracil (pH 8.0, 40°C); 2.736 mM-1 s-1 for D-5-methylhydantoin (pH 8.0, 40°C)
pH optimum: 8
Temperature optimum: 60 °C
Thermal stability: 60 °C (6 h, 95% residual activity); 70 °C (30 min, 25% residual activity)
Crystal structure: to 1.85 A resolution. Enzyme consists of two domains, an (alpha/beta)8 TIM-like barrel domain, where the catalytic centre is located, and a smaller beta-sheet sandwich domain of unknown function. The C-terminal tails of each subunit extend toward another monomer in a swapping-like manner, creating a hydrogen bond network which suggests its implication in protein oligomerisation. Mutational and structural evidence suggest the involvement of a conserved tyrosine in the reaction mechanism of the enzyme

Engel, U.; Syldatk, C.; Rudat, J. Stereoselective hydrolysis of aryl-substituted dihydropyrimidines by hydantoinases (2011), Appl. Microbiol. Biotechnol., 94, 1221-1231.
Organisms: Arthrobacter crystallopoietes, Arthrobacter crystallopoietes DSM 20117, Delftia sp. I24, Delftia sp. I24 DSM 18833, Ochrobactrum sp. G21, Ochrobactrum sp. G21 DSM 18828
Substrates and products: DL-6-(4-chlorophenyl)-5,6-dihydrouracil + H2O -> 4-chloro-N-carbamoyl-beta-phenylalanine [Arthrobacter crystallopoietes, Ochrobactrum sp. G21, Delftia sp. I24, Ochrobactrum sp. G21 DSM 18828, Arthrobacter crystallopoietes DSM 20117, Delftia sp. I24 DSM 18833]; DL-6-phenyl-5,6-dihydrouracil + H2O -> N-rac-carbamoyl-beta-phenylalanine (product: 27% conversion. Enzyme preferably hydrolyzes L-Phe-5,6-dihydrouracil to L-N-carbamoyl-beta-phenylalanine, 61% enantiomeric excess of L-enantiomer) [Arthrobacter crystallopoietes, Arthrobacter crystallopoietes DSM 20117]; DL-6-phenyl-5,6-dihydrouracil + H2O -> N-rac-carbamoyl-beta-phenylalanine (product: enzyme does not display a significant entantioselectivity) [Ochrobactrum sp. G21, Delftia sp. I24, Ochrobactrum sp. G21 DSM 18828, Delftia sp. I24 DSM 18833]
Cloning: expression in Escherichia coli [Arthrobacter crystallopoietes, Ochrobactrum sp. G21, Delftia sp. I24]

Ko, Y.; Chen, C.; Shieh, C.; Liu, Y. Simultaneous purification and immobilization of D-hydantoinase on the immobilized metal affinity membrane via coordination bonds (2012), Biochem. Eng. J., 61, 20-27.
Organisms: Brevibacillus agri, Brevibacillus agri NCHU1002
Protein: pydB (Q846U5) (gene pydB) [Brevibacillus agri, Brevibacillus agri NCHU1002]
Natural substrates and products: 5-(4-hydroxyphenyl) hydantoin + H2O -> N-carbamoyl-D-4-hydroxyphenylglycine [Brevibacillus agri, Brevibacillus agri NCHU1002]; the Brevibacillus agri strain NCHU1002 can perform the ring opening reaction of D,L-5-monosubstituted hydantoins stereoselectively to N-carbamoyl-D-amino acids. No L-form amino acid are formed in the reaction, analysis via the chiral HPLC [Brevibacillus agri, Brevibacillus agri NCHU1002]
Metals and ions: Zn2+ (eight Zn ions are located in DHTase tetramer active sites, the enzyme is highly dependent on metal ions for activity) [Brevibacillus agri]
Specific activity: 5.79 µmol/min/mg (purified recombinant His-tagged enzyme, pH 8.0, 50°C) [Brevibacillus agri]
Function: evolution (te enzyme belongs to the urease family) [Brevibacillus agri]
Variants: immobilization of the purified recombinant enzyme on N-carbamoyl-D-4-hydroxyphenylglycine in batch reactions, method optimization: 0.155 mM enzyme/disc, in 0.1 M Tris-HCl, pH 8, and 0.8 M sodium chloride, 14 h, overview. 99% enzyme activity remains after 15 reaction cycles. The immobilized DHTase membrane can achieve a larger pH and thermal tolerant range than that of free enzyme [Brevibacillus agri]
Subunits: tetramer [Brevibacillus agri]
Molecular weight: 57000 Da (about) [Brevibacillus agri]
pH optimum: 8 (free recombinant enzyme) [Brevibacillus agri]; 9 (immobilized recombinant enzyme) [Brevibacillus agri]
pH range: 6-10 (activity range, profile overview) [Brevibacillus agri]
Temperature optimum: 40 °C (free recombinant enzyme) [Brevibacillus agri]; 70 °C (immobilized recombinant enzyme) [Brevibacillus agri]
Temperature range: 10-80 °C (activity range, profile overview) [Brevibacillus agri]
Cloning: gene pydB, recombinant expression of poly-His tagged enzyme in Escherichia coli [Brevibacillus agri]
Purification: recombinant His tagged enzyme 28.94fold from Escherichia coli by nickel affinity chromatography [Brevibacillus agri]
Application: synthesis (the D-hydantoinase is an important enzyme capable of a reversible enantioselective ring-opening hydrolysis of hydantoins being applied for the efficient production of D-form amino acids which are key compounds applicable for the production of antibiotics, peptide hormones, pyrethroids, and pesticides in industry) [Brevibacillus agri]
Names used: D-hydantoin-hydrolyzing enzyme [Brevibacillus agri]; D-hydantoinase [Brevibacillus agri]; DHTase [Brevibacillus agri]

cheon, Y.-H.; Kim, H.-S.; Han, K.-H.; Abendroth, J.; Niefind, K.; Schomburg, D.; Wang, J.; Kim, Y. Crystal structure of D-hydantoinase from Bacillus stearothermophilus: insight into the stereochemistry of enantioselectivity (2002), Biochemistry, 41, 9410-9417.
Organisms: Geobacillus stearothermophilus, Geobacillus stearothermophilus SD1
Protein: Q45515 (i.e. Bacillus stearothermophilus) [Geobacillus stearothermophilus, Geobacillus stearothermophilus SD1]
Crystal structure: apocrystal structure is determined at 3.0 A resolution, crystals grow at 21°C from hanging drops by the vapor diffusion method [Geobacillus stearothermophilus]
Cloning: expression in Escherichia coli [Geobacillus stearothermophilus]
Application: synthesis (to produce optically pure D-amino acids, microbial D-hydantoinase is used for stereospecific hydrolysis of chemically synthesized cyclic hydantoins) [Geobacillus stearothermophilus]
Names used: D-hydantoinase [Geobacillus stearothermophilus]

Abendroth, J.; Niefind, K.; Schomburg, D. X-ray structure of a dihydropyrimidinase from Thermus sp. at 1.3 A resolution (2002), J. Mol. Biol., 320, 143-156.
Organisms: Thermus sp.
Protein: Q7SIE9
Metals and ions: Zn2+ in the active site, a carboxylated lysine residue and the catalytically active hydroxide ion bridge a binuclear zinc centre
Crystal structure: crystals are grown using the sitting-drop, vapour-diffusion method. C2221 crystals are grown with 1.65 M ammonium sulfate, 5% PEG 400, 100 mM Hepes–NaOH (pH 7.5). The crystal structure is solved by multiwavelength anomalous diffraction phasing. The structure is refined at 1.30 A resolution. The core of D-hydantoinase consists of a (alpha/beta)(8)-barrel, which is flanked by a beta-sheet domain and some additional helices. In the active site, a carboxylated lysine residue and the catalytically active hydroxide ion bridge a binuclear zinc centre
Cloning: expression in Escherichia coli
Names used: D-hydantoinase; hydantoinase

Slomka, C.; Zhong, S.; Fellinger, A.; Engel, U.; Syldatk, C.; Braese, S.; Rudat, J. Chemical synthesis and enzymatic, stereoselective hydrolysis of a functionalized dihydropyrimidine for the synthesis of beta-amino acids (2015), AMB Express, 5, 85 .
Organisms: Arthrobacter crystallopoietes, Arthrobacter crystallopoietes DSM 20117
Protein: Q84FR6 [Arthrobacter crystallopoietes, Arthrobacter crystallopoietes DSM 20117]
Substrates and products: 3-(4-nitrophenyl)-3-ureidopropanoic acid + H2O -> ? (NCarbpNO2betaPhe, chemically synthesized artificial substrate. Enantioselective reactivity, preference of the hydantoinase for the (S)-enantiomer) [Arthrobacter crystallopoietes, Arthrobacter crystallopoietes DSM 20117]; 6-(4-nitrophenyl)dihydropyrimidine-2,4(1H,3H)-dione + H2O -> ? (pNO2PheDU, chemically synthesized artificial substrate. Recombinant Escherichia coli cells expressing the hydantoinase show degradation of the substrate. Enantioselective reactivity, preference of the hydantoinase for the (S)-enantiomer) [Arthrobacter crystallopoietes, Arthrobacter crystallopoietes DSM 20117]; the enzyme shows activity with 6-monosubstituted dihydrouracils. The enzyme shows enantioselectivity [Arthrobacter crystallopoietes, Arthrobacter crystallopoietes DSM 20117]
Specific activity: hydantoinase in recombinant Escherichia coli cells has a specific activity of 0.326 mU/mgcdw with 6-(4-nitrophenyl)dihydropyrimidine-2,4(1H,3H)-dione [Arthrobacter crystallopoietes]
pH optimum: 8 (assay at) [Arthrobacter crystallopoietes]
Temperature optimum: 40 °C (assay at) [Arthrobacter crystallopoietes]
Cloning: functional recombinant expression in Escherichia coli strain JM109 [Arthrobacter crystallopoietes]
Names used: D-hydantoinase [Arthrobacter crystallopoietes]; hydantoinase [Arthrobacter crystallopoietes]; hyuH [Arthrobacter crystallopoietes]

Xu, G.C.; Li, L.; Han, R.Z.; Dong, J.J.; Ni, Y. Characterization and soluble expression of D-hydantoinase from Pseudomonas fluorescens for the synthesis of D-amino acids (2016), Appl. Biochem. Biotechnol., 179, 1-15 .
Organisms: Pseudomonas fluorescens, Pseudomonas fluorescens CGMCC 1.1802
Protein: S5MPT0 [Pseudomonas fluorescens, Pseudomonas fluorescens CGMCC 1.1802]
Natural substrates and products: isobutylhydantoin + H2O -> N-carbamoyl-D-alpha-isoleucine (98.7 % enantiomeric excess (ee), isolation yield of 78.3%, and substrate to biocatalyst ratio of 15.6 in recombinant Escherichia coli) [Pseudomonas fluorescens, Pseudomonas fluorescens CGMCC 1.1802]
Substrates and products: 2-chlorobenzenehydantoin + H2O -> ? [Pseudomonas fluorescens, Pseudomonas fluorescens CGMCC 1.1802]; 4-hydroxyphenylhydantoin + H2O -> N-carbamoyl-D-hydroxyphenylglycine [Pseudomonas fluorescens, Pseudomonas fluorescens CGMCC 1.1802]; indolmethylhydantoin + H2O -> tryptophan [Pseudomonas fluorescens]; isobutylhydantoin + H2O -> N-carbamoyl-D-alpha-isoleucine [Pseudomonas fluorescens, Pseudomonas fluorescens CGMCC 1.1802]; isopropylhydantoin + H2O -> N-carbamoyl-D-valine [Pseudomonas fluorescens]; purified D-PfHYD prefers aliphatic to aromatic 5'-monosubstituted hydantoins. 5'-Monosubstituted hydantoins give N-carbamoyl-D-alpha-amino acids [Pseudomonas fluorescens, Pseudomonas fluorescens CGMCC 1.1802]; phenylmethylhydantoin + H2O -> phenylhydantoic acid [Pseudomonas fluorescens]
Metals and ions: Fe2+ (activates 20% at 1 mM) [Pseudomonas fluorescens]; Fe3+ (activates 20% at 1 mM) [Pseudomonas fluorescens]; Mn2+ (activates 20% at 1 mM) [Pseudomonas fluorescens]
Inhibitors (-): EDTA (addition of metal chelating agent has little inhibitory effect on the activity of enzyme D-PfHYD) [Pseudomonas fluorescens]
KM: 4.42 mM for isobutylhydantoin (pH 9.0, 45°C, recombinant enzyme) [Pseudomonas fluorescens]; 4.64 mM for indolmethylhydantoin (pH 9.0, 45°C, recombinant enzyme) [Pseudomonas fluorescens]; 7.52 mM for 4-hydroxyphenylhydantoin (pH 9.0, 45°C, recombinant enzyme) [Pseudomonas fluorescens]; 7.63 mM for isopropylhydantoin (pH 9.0, 45°C, recombinant enzyme) [Pseudomonas fluorescens]; 8.57 mM for 2-chlorobenzenehydantoin (pH 9.0, 45°C, recombinant enzyme) [Pseudomonas fluorescens]; 9.49 mM for phenylmethylhydantoin (pH 9.0, 45°C, recombinant enzyme) [Pseudomonas fluorescens]
kcat: 0.37 s-1 for 2-chlorobenzenehydantoin (pH 9.0, 45°C, recombinant enzyme) [Pseudomonas fluorescens]; 1.43 s-1 for indolmethylhydantoin (pH 9.0, 45°C, recombinant enzyme) [Pseudomonas fluorescens]; 2.91 s-1 for phenylmethylhydantoin (pH 9.0, 45°C, recombinant enzyme) [Pseudomonas fluorescens]; 74.2 s-1 for 4-hydroxyphenylhydantoin (pH 9.0, 45°C, recombinant enzyme) [Pseudomonas fluorescens]; 77.3 s-1 for isopropylhydantoin (pH 9.0, 45°C, recombinant enzyme) [Pseudomonas fluorescens]; 391 s-1 for isobutylhydantoin (pH 9.0, 45°C, recombinant enzyme) [Pseudomonas fluorescens]
kcat/KM: 0.043 mM-1 s-1 for 2-chlorobenzenehydantoin (pH 9.0, 45°C, recombinant enzyme) [Pseudomonas fluorescens]; 0.31 mM-1 s-1 for phenylmethylhydantoin (pH 9.0, 45°C, recombinant enzyme) [Pseudomonas fluorescens]; 0.31 mM-1 s-1 for indolmethylhydantoin (pH 9.0, 45°C, recombinant enzyme) [Pseudomonas fluorescens]; 9.87 mM-1 s-1 for 4-hydroxyphenylhydantoin (pH 9.0, 45°C, recombinant enzyme) [Pseudomonas fluorescens]; 10.13 mM-1 s-1 for isopropylhydantoin (pH 9.0, 45°C, recombinant enzyme) [Pseudomonas fluorescens]; 88.46 mM-1 s-1 for isobutylhydantoin (pH 9.0, 45°C, recombinant enzyme) [Pseudomonas fluorescens]
Specific activity: 5.34 µmol/min/mg (crude enzyme, pH 9.0, 45°C, substrate isobutylhydantoin) [Pseudomonas fluorescens]; 20.9 µmol/min/mg (purified recombinant enzyme, pH 9.0, 45°C) [Pseudomonas fluorescens]
Function: evolution (several hydrolases have been reported with hydantoin hydrolysis activity, including amidohydrolase, dihydropyrimidase/hydantoinase, allantoinase, and dihydroorotase, which belong to the cyclic amidase superfamily containing 22 potential subfamilies. According to the phylogenetic tree, D-PfHYD displays a close relationship to dihydropyrimidase/hydantoinase, whereas it is distinct from allantoinase (ALN, AllB, LhyD, and FeAllB) and dihydroorotase (PyrC, Ura4). Phylogenetic analysis and tree, overview) [Pseudomonas fluorescens]; the catalytic residues are conserved in D-PfHYD, including His59, His61, Lys150, His183, His239, and Asp 316, which participate in the hydrolysis reaction by interaction with metal ions and hydantoin substrates through the carbamate group, amide nitrogen and carbonyl oxygen [Pseudomonas fluorescens]
Subunits: homotetramer (4 * 55000, recombinant N-terminally His-tagged enzyme, SDS-PAGE, 4 * 54400, about, sequence calculation) [Pseudomonas fluorescens]
Molecular weight: 215000 Da (recombinant N-terminally His-tagged enzyme, gel filtration) [Pseudomonas fluorescens]
pH optimum: 9 (recombinant enzyme) [Pseudomonas fluorescens]
pH range: 6-10.5 (the enzyme displays highest activity at pH 9.0 and shows over 90% of maximal activity at pH 8.5-9.5, and over 50% at pH 7.0-10.5. Below pH 7.5, the activity decreases sharply, 5% of maximal activity at pH 6.0) [Pseudomonas fluorescens]
Temperature optimum: 60 °C (recombinant enzyme) [Pseudomonas fluorescens]
Temperature range: 30-60 °C (maximal activity of D-PfHYD at about 60°C, 29.4% and 62.0% of maximal activity at 30°C and 45°C, respectively, over 60% of maximal activity at 50-70°C) [Pseudomonas fluorescens]
Cloning: gene hyd, DNA and amino acid sequence determination and analysis, sequence comparisons and phylogenetic analysis and tree, recombinant expression of N-terminally His-tagged enzyme in Escherichia coli strain BL21(DE3)-pET28-hyd/pGRO7, mostly in insoluble form. Five sets of molecular chaperones are coexpressed with D-PfHYD in Escherichia coli, including pGRO7 (GroES-GroEL), pKJE7 (DnaK-DnaJ-GrpE), pTF16 (Tigger), pGRO7-KJE8 (GroES-GroEL & DnaK-DnaJ-GrpE), and pGRO7-TF2, to improve the method. Coexpression of the chaperone GroES-GroEL is most efficient in improving the soluble expression of D-PfHYD [Pseudomonas fluorescens]
Purification: recombinant His-tagged enzyme 3.91fold from Escherichia coli strain BL21(DE3) by nickel affinity chromatography to homogeneity [Pseudomonas fluorescens]
Application: synthesis (recombinant D-PfHYD can potentially be applied in the synthesis of D-amino acids) [Pseudomonas fluorescens]
Names used: D-HYD [Pseudomonas fluorescens]; D-hydantoinase [Pseudomonas fluorescens]; D-PfHYD [Pseudomonas fluorescens]; dihydropyrimidase/hydantoinase [Pseudomonas fluorescens]; HYD [Pseudomonas fluorescens]; hydantoinase [Pseudomonas fluorescens]

Cheng, J.H.; Huang, Y.H.; Lin, J.J.; Huang, C.Y. Crystal structures of monometallic dihydropyrimidinase and the human dihydroorotase domain K1556A mutant reveal no lysine carbamylation within the active site (2018), Biochem. Biophys. Res. Commun., 505, 439-444 .
Organisms: Pseudomonas aeruginosa, Pseudomonas aeruginosa 1C, Pseudomonas aeruginosa ATCC 15692, Pseudomonas aeruginosa CIP 104116, Pseudomonas aeruginosa DSM 22644, Pseudomonas aeruginosa JCM 14847, Pseudomonas aeruginosa LMG 12228, Pseudomonas aeruginosa PRS 101, Tetraodon nigroviridis
Protein: dht (Q9I676) [Pseudomonas aeruginosa, Pseudomonas aeruginosa 1C, Pseudomonas aeruginosa ATCC 15692, Pseudomonas aeruginosa CIP 104116, Pseudomonas aeruginosa DSM 22644, Pseudomonas aeruginosa JCM 14847, Pseudomonas aeruginosa LMG 12228, Pseudomonas aeruginosa PRS 101]
Substrates and products: one zinc ion is sufficient to stabilize Lys carbamylation in Tetraodon nigroviridis dihydropyrimidinase (DHPase) [Pseudomonas aeruginosa, Tetraodon nigroviridis, Pseudomonas aeruginosa ATCC 15692, Pseudomonas aeruginosa 1C, Pseudomonas aeruginosa PRS 101, Pseudomonas aeruginosa DSM 22644, Pseudomonas aeruginosa CIP 104116, Pseudomonas aeruginosa LMG 12228, Pseudomonas aeruginosa JCM 14847]
Metals and ions: EDTA alone is a poor chelator for removal of metal in PaDHPase [Pseudomonas aeruginosa]; Zn2+ (di-zinc metalloenzyme, one metal coordination is not sufficient to fix CO2 to the Lys in bacterial DHPase. Preparation and characterization of mono-Zn DHPase from Pseudomonas aeruginosa revealing no catalytic activity of mono-Zn PaDHPase can be detected, Lys150 is no longer carbamylated, mass spectrometric analysis. Posttranslational carbamylated Lys is not required for Znalpha binding in PaDHPase. Znalpha is coordinated by residues H59, H61, K150, D316, H183, and H239 in mono-Zn PaDHPase. In di-zinf PaDHPase, zinc alpha is coordinated by residues H59, H61, Kcx150, and D316, while zinc beta is coordinated by H183, H239, K150, and zinc alpha) [Pseudomonas aeruginosa]; Zn2+ (zinc metalloenzyme, one zinc ion is sufficient to stabilize Lys carbamylation in Tetraodon nigroviridis dihydropyrimidinase (DHPase). Lys155 is carbamylated, structure, overview) [Tetraodon nigroviridis]
Inhibitors (-): EDTA alone is a poor chelator for removal of metal in PaDHPase [Pseudomonas aeruginosa]
Function: evolution (dihydropyrimidinase (DHPase) is a member of the cyclic amidohydrolase family, which also includes allantoinase, dihydroorotase (DHOase), hydantoinase, and imidase. Almost all of these zinc metalloenzymes possess a binuclear metal center in which two metal ions are bridged by a post-translational carbamylated Lys) [Pseudomonas aeruginosa, Tetraodon nigroviridis]; structure-activity relationship analysis [Pseudomonas aeruginosa]
Crystal structure: mono-Zn PaDHPase, hanging drop vapor diffusion method, mixing of 20 mg/ml protein in 20 mM HEPES and 100 mM NaCl, pH 7.0, with reservoir solution containing 25% PEG 4000, 100 mM Tris-HCl, 200 mM calcium chloride, pH 8.5, at room temperature, X-ray diffraction structure determination and analysis at 2.23 A resolution [Pseudomonas aeruginosa]
Cloning: recombinant expression of His-tagged enzyme [Pseudomonas aeruginosa]
Purification: recombinant His-tagged enzyme by nickel affinity chromatography and dialysis to over 97% purity [Pseudomonas aeruginosa]
Names used: DHPase [Pseudomonas aeruginosa, Tetraodon nigroviridis]; PaDHPase [Pseudomonas aeruginosa]

Cheng, J.H.; Huang, C.C.; Huang, Y.H.; Huang, C.Y. Structural basis for pH-dependent oligomerization of dihydropyrimidinase from Pseudomonas aeruginosa PAO1 (2018), Bioinorg. Chem. Appl., 2018, 9564391 .
Organisms: Pseudomonas aeruginosa, Pseudomonas aeruginosa 1C, Pseudomonas aeruginosa ATCC 15692, Pseudomonas aeruginosa CIP 104116, Pseudomonas aeruginosa DSM 22644, Pseudomonas aeruginosa JCM 14847, Pseudomonas aeruginosa LMG 12228, Pseudomonas aeruginosa PRS 101
Protein: dht (Q9I676) [Pseudomonas aeruginosa, Pseudomonas aeruginosa 1C, Pseudomonas aeruginosa ATCC 15692, Pseudomonas aeruginosa CIP 104116, Pseudomonas aeruginosa DSM 22644, Pseudomonas aeruginosa JCM 14847, Pseudomonas aeruginosa LMG 12228, Pseudomonas aeruginosa PRS 101]
Natural substrates and products: 5,6-dihydrouracil + H2O <=> 3-ureidopropanoate [Pseudomonas aeruginosa, Pseudomonas aeruginosa ATCC 15692, Pseudomonas aeruginosa 1C, Pseudomonas aeruginosa PRS 101, Pseudomonas aeruginosa DSM 22644, Pseudomonas aeruginosa CIP 104116, Pseudomonas aeruginosa LMG 12228, Pseudomonas aeruginosa JCM 14847]
Metals and ions: Zn2+ (a dimetalloenzyme) [Pseudomonas aeruginosa]
Function: evolution (enzyme dihydropyrimidinase is a member of the cyclic amidohydrolase family, which also includes allantoinase, dihydroorotase, hydantoinase, and imidase) [Pseudomonas aeruginosa]; metabolism (dihydropyrimidinase is a key enzyme for pyrimidine catabolism, it catalyzes the reversible cyclization of dihydrouracil to N-carbamoyl-beta-alanine in the second step of the pyrimidine degradation pathway) [Pseudomonas aeruginosa]; the enzyme contains a carboxylated lysine within the active site [Pseudomonas aeruginosa]; physiological function (dihydropyrimidinase can detoxify xenobiotics with an imide functional group, ranging from linear imides to heterocyclic imides. Homologous enzymes from microorganisms are known as hydantoinase, used as biocatalyst for hydrolysis of 5-monosubstituted hydantoins in the synthesis of D- and L-amino acids) [Pseudomonas aeruginosa]
Subunits: dimer or tetramer (pH-dependent oligomerization of dihydropyrimidinase. Unlike all known dihydropyrimidinases, which are tetrameric, pseudomonal dihydropyrimidinase forms a dimer at neutral pH 7.5. Gel filtration chromatographic analysis of purified dihydropyrimidinase reveals a mixture of dimers and tetramers at pH 5.9, with mainly tetramers) [Pseudomonas aeruginosa]; Pseudomonas aeruginosa dihydropyrimidinase unit consists of 17 alpha-helices, 19 beta-sheets, and two zinc ions. The enzyme monomer consists of two domains, namely, a large domain with a classic (beta/alpha)8-barrel structure core embedding the catalytic dimetal center and a small beta-sandwich domain [Pseudomonas aeruginosa]
Crystal structure: purified enzyme, hanging drop vapor diffusion method, mixing of 20 mg/ml protein in 20 mM MES, and 100 mM NaCl, pH 5.9, with reservoir solution containing 10% PEG 8000, 100 mM HEPES, 200 mM calcium acetate, pH 5.9, at room temperature, X-ray diffraction structure determination and analysis at 2.17 A resolution. An asymmetric unit of the crystal contains four crystallographically independent dihydropyrimidinase monomers. The crystals of the dimeric Pseudomonas aeruginosa dihydropyrimidinase belong to space group P3121 grown at the condition of 28% PEG 6000, 100 mM HEPES, 200 mM lithium acetate, pH 7.5 [Pseudomonas aeruginosa]
Cloning: recombinant expression of His-tagged enzyme [Pseudomonas aeruginosa]
Purification: recombinant His-tagged enzyme by nickel affinity chromatography and dialysis to over 97% purity [Pseudomonas aeruginosa]
Names used: dht [Pseudomonas aeruginosa]

Jin, Y.; Li, Y.; Sun, W.; Fan, S.; Feng, X.; Wang, K.; He, W.; Yang, Z. The whole-cell immobilization of D-hydantoinase-engineered Escherichia coli for D-CpHPG biosynthesis (2016), Electron. J. Biotechnol., 21, 43-48 .
Organisms: Streptomyces sp.
Protein: from a library screened out of a marine sediment sample gathered at a depth of ca. 40 m from Heishijiao Bay, Dalian, China in 2008
Natural substrates and products: DL-4-hydroxyphenylhydantoin + H2O -> D-carbamoyl-4-hydroxyphenylglycine
Variants: whole-cell immobilization on calcium alginate of D-hydantoinase-engineered Escherichia coli strain BL21(DE3) for D-carbamoyl-4-hydroxyphenylglycine (D-CpHPG) biosynthesis. Whole-cell immobilization method involves addition of 3.0% w/v alginate, 1.5% w/v diatomite, 0.05% w/v CaCl2, and 1.0 mM MnCl2. The optimized diameter of immobilized beads for the whole-cell biosynthesis is 2.60 mm. The maximized production rates of D-CpHPG are up to 76%, and the immobilized beads can be reused for 12 batches. Method optimization and evaluation, overview
pH optimum: 8 (recombinant enzyme)
Temperature optimum: 40 °C (recombinant enzyme)
Cloning: functional recombinant expression in Escherichia coli strain BL21(DE3)
Names used: D-CpHPG; D-hydantoinase

Huang, C.Y. Inhibition of a putative dihydropyrimidinase from Pseudomonas aeruginosa PAO1 by flavonoids and substrates of cyclic amidohydrolases (2015), PLoS ONE, 10, e0127634 .
Organisms: Pseudomonas aeruginosa, Pseudomonas aeruginosa 1C, Pseudomonas aeruginosa ATCC 15692, Pseudomonas aeruginosa CIP 104116, Pseudomonas aeruginosa DSM 22644, Pseudomonas aeruginosa JCM 14847, Pseudomonas aeruginosa LMG 12228, Pseudomonas aeruginosa PRS 101
Protein: dht (Q9I676) [Pseudomonas aeruginosa, Pseudomonas aeruginosa 1C, Pseudomonas aeruginosa ATCC 15692, Pseudomonas aeruginosa CIP 104116, Pseudomonas aeruginosa DSM 22644, Pseudomonas aeruginosa JCM 14847, Pseudomonas aeruginosa LMG 12228, Pseudomonas aeruginosa PRS 101]
Natural substrates and products: 5,6-dihydrouracil + H2O <=> 3-ureidopropanoate [Pseudomonas aeruginosa, Pseudomonas aeruginosa ATCC 15692, Pseudomonas aeruginosa 1C, Pseudomonas aeruginosa PRS 101, Pseudomonas aeruginosa DSM 22644, Pseudomonas aeruginosa CIP 104116, Pseudomonas aeruginosa LMG 12228, Pseudomonas aeruginosa JCM 14847]
Substrates and products: 5-propylhydantoin + H2O -> N-carbamoyl-D-valine (low activity) [Pseudomonas aeruginosa, Pseudomonas aeruginosa ATCC 15692, Pseudomonas aeruginosa 1C, Pseudomonas aeruginosa PRS 101, Pseudomonas aeruginosa DSM 22644, Pseudomonas aeruginosa CIP 104116, Pseudomonas aeruginosa LMG 12228, Pseudomonas aeruginosa JCM 14847]; the catalytic efficiency of the enzyme toward dihydrouracil is higher than that toward phthalimide (fourfold) and 5-propylhydantoin (100fold). Therefore, this bacterial enzyme is suitably identified as a dihydropyrimidinase, not a hydantoinase. Allantoin and dihydroorotate are no substrates [Pseudomonas aeruginosa, Pseudomonas aeruginosa ATCC 15692, Pseudomonas aeruginosa 1C, Pseudomonas aeruginosa PRS 101, Pseudomonas aeruginosa DSM 22644, Pseudomonas aeruginosa CIP 104116, Pseudomonas aeruginosa LMG 12228, Pseudomonas aeruginosa JCM 14847]; phthalimide + H2O -> ? [Pseudomonas aeruginosa, Pseudomonas aeruginosa ATCC 15692, Pseudomonas aeruginosa 1C, Pseudomonas aeruginosa PRS 101, Pseudomonas aeruginosa DSM 22644, Pseudomonas aeruginosa CIP 104116, Pseudomonas aeruginosa LMG 12228, Pseudomonas aeruginosa JCM 14847]
Metals and ions: Co2+ (activates at 1 mM) [Pseudomonas aeruginosa]; Mn2+ (activates at 1 mM) [Pseudomonas aeruginosa]; no effects on enzyme activity by Cd2+, Ni2+, Mg2+, and Ca2+ at 1 mM [Pseudomonas aeruginosa]; Zn2+ (activates at 1 mM) [Pseudomonas aeruginosa]
Inhibitors (-): 3-Amino-1,2,4-triazole [Pseudomonas aeruginosa]; 5-hydantoin acetic acid [Pseudomonas aeruginosa]; Acetohydroxamate [Pseudomonas aeruginosa]; allantoin (slight inhibition) [Pseudomonas aeruginosa]; dihydromyricetin (competitive inhibitor, dihydromyricetin is docked in the active site pocket of dihydropyrimidinase, binding kinetics. Dihydromyricetin forms a stable complex with dihydropyrimidinase with the Kd value of 0.0226 mM) [Pseudomonas aeruginosa]; dihydroorotate (slight inhibition) [Pseudomonas aeruginosa]; galangin [Pseudomonas aeruginosa]; kaempferol [Pseudomonas aeruginosa]; myricetin and dihydromyricetin are computationally docked into the three-dimensional model of dihydropyrimidinase by using PatchDock. The dihydrouracil-complexed structure model of Pseudomonas aeruginosa dihydropyrimidinase is directly constructed by superimposing the crystal structure of the dihydrouracil-yeast dihydropyrimidinase complex (PDB ID 2FVK). Structure-inhibition relationship with dihydropyrimidinase, overview [Pseudomonas aeruginosa]; myricetin [Pseudomonas aeruginosa]; Myricitrin [Pseudomonas aeruginosa]; Orotic acid [Pseudomonas aeruginosa]; quercetin [Pseudomonas aeruginosa]
IC50: 0.04 mM for dihydromyricetin (versus substrate 5-propylhydantoin, pH 8.0, 25°C) [Pseudomonas aeruginosa]; 0.048 mM for dihydromyricetin (versus substrate dihydrouracil, pH 8.0, 25°C) [Pseudomonas aeruginosa]
KM: Michaelis-Menten kinetics [Pseudomonas aeruginosa]
Specific activity: 0.74 µmol/min/mg (substrate 5,6-dihydrouracil, pH 8.0, 25°C, purified recombinant enzyme in presence of 1 mM Cd2+) [Pseudomonas aeruginosa]; 0.82 µmol/min/mg (substrate 5,6-dihydrouracil, pH 8.0, 25°C, purified recombinant enzyme in absence of metal ion) [Pseudomonas aeruginosa]; 0.82 µmol/min/mg (substrate 5,6-dihydrouracil, pH 8.0, 25°C, purified recombinant enzyme in presence of 1 mM Ca2+) [Pseudomonas aeruginosa]; 0.82 µmol/min/mg (substrate 5,6-dihydrouracil, pH 8.0, 25°C, purified recombinant enzyme in presence of 1 mM Mg2+) [Pseudomonas aeruginosa]; 0.91 µmol/min/mg (substrate 5,6-dihydrouracil, pH 8.0, 25°C, purified recombinant enzyme in presence of 1 mM Ni2+) [Pseudomonas aeruginosa]; 1.72 µmol/min/mg (substrate 5,6-dihydrouracil, pH 8.0, 25°C, purified recombinant enzyme in presence of 1 mM Mn2+) [Pseudomonas aeruginosa]; 2.9 µmol/min/mg (substrate 5,6-dihydrouracil, pH 8.0, 25°C, purified recombinant enzyme in presence of 1 mM Zn2+) [Pseudomonas aeruginosa]; 5.8-5.9 µmol/min/mg (substrate 5,6-dihydrouracil, pH 8.0, 25°C, purified recombinant enzyme in presence of 1 mM Co2+) [Pseudomonas aeruginosa]
Function: evolution (dihydropyrimidinase is a member of the cyclic amidohydrolase family, which also includes allantoinase, dihydroorotase, hydantoinase, and imidase. These metalloenzymes possess very similar active sites and may use a similar mechanism for catalysis) [Pseudomonas aeruginosa]; enzyme structure homology modeling, determination and analysis of active site residues of dihydropyrimidinase, overview [Pseudomonas aeruginosa]
Variants: D316A (site-directed mutagenesis, inactive mutant) [Pseudomonas aeruginosa]; H183A (site-directed mutagenesis, inactive mutant) [Pseudomonas aeruginosa]; H239A (site-directed mutagenesis, inactive mutant) [Pseudomonas aeruginosa]; H59A (site-directed mutagenesis, inactive mutant) [Pseudomonas aeruginosa]; H61A (site-directed mutagenesis, inactive mutant) [Pseudomonas aeruginosa]; K150A (site-directed mutagenesis, inactive mutant) [Pseudomonas aeruginosa]; N337A (site-directed mutagenesis, the mutant enzyme is active, but its activity is about 20fold less than that of the wild-type dihydropyrimidinase) [Pseudomonas aeruginosa]; S289A (site-directed mutagenesis, inactive mutant) [Pseudomonas aeruginosa]; Y155A (site-directed mutagenesis, inactive mutant) [Pseudomonas aeruginosa]
Subunits: enzyme structure homology modeling [Pseudomonas aeruginosa]
pH optimum: 8 (assay at) [Pseudomonas aeruginosa]
Temperature optimum: 25 °C (assay at) [Pseudomonas aeruginosa]
Cloning: recombinant expression of wild-type and mutant His-tagged enzymes [Pseudomonas aeruginosa]
Purification: recombinant wild-type and mutant His-tagged enzymes by nickel affinity chromatography and dialysis to over 97% purity [Pseudomonas aeruginosa]
Names used: dht [Pseudomonas aeruginosa]; PA0441 [Pseudomonas aeruginosa]